DUT: innate immunity interactions
Curated in InnateDB. Organism: Homo sapiens.

DUT interacts with RHOB (physical association). two hybrid, PMID 19637314